S-adenosyl-L-methionine:24-methylenelophenol C-methyltransferase
KEGG reaction R05776

Equation:
S-Adenosyl-L-methionine + 24-Methylenelophenol <=> S-Adenosyl-L-homocysteine + 24-Ethylidenelophenol

Compounds:
* S-Adenosyl-L-methionine (C00019, C15H22N6O5S)
* S-Adenosyl-L-homocysteine (C00021, C14H20N6O5S)
* 24-Methylenelophenol (C11522, C29H48O)
* 24-Ethylidenelophenol (C11523, C30H50O)

Substrate-product pairs:
* S-Adenosyl-L-methionine / S-Adenosyl-L-homocysteine (RC00003)
* 24-Methylenelophenol / 24-Ethylidenelophenol (RC01470)

Pathways:
* Steroid biosynthesis (map00100)
* Metabolic pathways (map01100)
* Biosynthesis of secondary metabolites (map01110)

Modules:
* Phytosterol biosynthesis, squalene 2,3-epoxide => campesterol/sitosterol (M00917)

Enzymes:
* 24-methylenesterol C-methyltransferase (EC 2.1.1.143)

Orthologs:
* 24-methylenesterol C-methyltransferase (K08242): Arabidopsis SMT2, SMT3

Cross-references:
* RHEA: 21047
